Proposed mechanism
miR-636 inhibits EMT, cell proliferation and cell cycle of ovarian cancer by directly targeting transcription factor Gli2 involved in Hedgehog pathway. Jiong Ma, et al. Cancer Cell Int. 2021;21:64. PMC7819188, F7

Schematic diagram of proposed mechanism. miR-636 may target the transcription factor Gli2 of the Hh signaling pathway to suppress the EMT, cell proliferation and cell cycle of OVC

Automatic matches of the figure's words to Homo sapiens gene names (unchecked): GLI2, SHH, IHH, DHH
